MNXR120176: reaction in the MetaNetX namespace

Reaction: 2 H(+) + 8E,10E-dodecadienoic acid + 2 NADPH = (8E,10E)-dodeca-8,10-dienol + 2 NADP(+) + H2O
Mass and charge balanced.
EC numbers: 1.2.1

The same reaction in each source database:
- MetaCyc RXN-16543: (8E,10E)-dodeca-8,10-dienoate + 2 NADPH + 3 H+ => (8E,10E)-dodeca-8,10-dienol + 2 NADP+ + H2O
- ModelSEED rxn44845: 2 NADPH + 3 H+ + (8E,10E)-dodeca-8,10-dienoate = H2O + 2 NADP + (8E,10E)-dodeca-8,10-dienol
